perfluorobutyric acid
Mus musculus, Comparative Toxicogenomics Database, MeSH C033094

Perfluorobutyric acid results in increased expression of mRNA:
- Abcb4, Abcc2, Abcc3, Aldoa, Apex1, Btg2, Ccng1, Cd36, Col4a1, Fabp5, Fasn, Gadd45a, Gclc, Gsr, Hpn, Ipo4, Krt18, Krt8, Lpl, Lss, Nqo1, Osmr, Pltp, S100a7a, Serpine1, Tslp (PMID 34474067)
- Cpt1b, Cyp4a14, Ehhadh, Fabp1, Pdk4, Scd1 (PMID 23567314)
- Acox1, Cyp4a10 (PMID 19359353)

Perfluorobutyric acid results in decreased expression of mRNA:
- Nos2 (PMID 23567314)
- Ppara (PMID 34474067)

Perfluorobutyric acid results in increased activity of protein:
- Ppara (PMID 19359353)

Interactions in context:
- PPARA protein affects the susceptibility to perfluorobutyric acid (PMID 19359353)

Effects on cell and tissue processes:
- perfluorobutyric acid affects B cell homeostasis, in Lymph Nodes (PMID 34474067)
- perfluorobutyric acid affects B cell homeostasis, in Spleen (PMID 34474067)
- perfluorobutyric acid affects cholesterol metabolic process, in Serum (PMID 34474067)
- [perfluorobutyric acid affects cholesterol metabolic process] which results in increased abundance of Cholesterol, in Serum (PMID 34474067)
- perfluorobutyric acid affects dendritic cell homeostasis, in Lymph Nodes (PMID 34474067)
- perfluorobutyric acid affects eosinophil homeostasis, in Ear, Skin (PMID 34474067)
- perfluorobutyric acid affects the reaction [Rosiglitazone promotes the reaction [[1-Methyl-3-isobutylxanthine co-treated with INS1 protein co-treated with Dexamethasone] results in increased fat cell differentiation]], in 3T3-L1 Cells (PMID 34800597)
- perfluorobutyric acid affects glucose metabolic process, in Serum (PMID 34474067)
- [perfluorobutyric acid affects glucose metabolic process] which results in increased abundance of Glucose, in Serum (PMID 34474067)
- perfluorobutyric acid results in increased inflammatory response, in Epidermis (PMID 34474067)
- perfluorobutyric acid affects neutrophil homeostasis, in Ear, Skin (PMID 34474067)
- perfluorobutyric acid affects NK T cell proliferation, in Ear, Skin (PMID 34474067)
- perfluorobutyric acid affects T cell homeostasis, in Lymph Nodes (PMID 34474067)
- perfluorobutyric acid affects T cell homeostasis, in Ear, Skin (PMID 34474067)
- perfluorobutyric acid affects T cell homeostasis, in Spleen (PMID 34474067)
